OptFlux repository model Nmb_iTM560: Lipopolysaccharide Biosynthesis / Recycling
Organism: an organism that the file does not name
25 reactions and 25 genes.
The model file names no subsystems; reactions are grouped by the subsystem or pathway that their identifiers have in BiGG, VMH, KEGG or MetaCyc, so a group may be only a fragment of its pathway.

reaction | equation | compartment | EC | gene rule | PMID
GLCTR1: Glucosyltransferase I (LPS core synthesis) | UDPglucose + peagnahhlipa -> UDP C9H11N2O12P2 + H+ + Inner core oligosaccharide lipid A (E coli) | cytosol | - | NMB1704 | -
GALT1: Galactosyltransferase I (LPS core synthesis) | Inner core oligosaccharide lipid A (E coli) + UDPgalactose -> galicolipa + H+ + UDP C9H11N2O12P2 | cytosol | - | NMB1926 | -
KDOPS: 3-deoxy -D-manno-octulosonic -acid 8-phosphate synthase | D-Arabinose 5-phosphate + H2O + Phosphoenolpyruvate -> 3-Deoxy-D-manno-octulosonate 8-phosphate + Phosphate | cytosol | 2.5.1.55 | NMB1283 | -
KDOPP: 3-deoxy-manno-octulosonate-8-phosphatase | H2O + 3-Deoxy-D-manno-octulosonate 8-phosphate -> 3-Deoxy-D-manno-2-octulosonate + Phosphate | cytosol | 3.1.3.45 | NMB0353 | -
KDOCT2: 3-deoxy-manno-octulosonate cytidylyltransferase | CTP C9H12N3O14P3 + 3-Deoxy-D-manno-2-octulosonate -> CMP-3-deoxy-D-manno-octulosonate + Diphosphate | cytosol | 2.7.7.38 | NMB0675 | -
MOAT: 3-deoxy-D-manno-octulosonic acid transferase | CMP-3-deoxy-D-manno-octulosonate + 2,3,2'3'-Tetrakis(beta-hydroxymyristoyl)-D-glucosaminyl-1,6-beta-D-glucosamine 1,4'-bisphosphate -> CMP C9H12N3O8P + H+ + KDO-lipid IV(A) | cytosol | 2.4.99.12 | NMB0014 | -
MOAT2: 3-deoxy-D-manno-octulosonic acid transferase | CMP-3-deoxy-D-manno-octulosonate + KDO-lipid IV(A) -> CMP C9H12N3O8P + H+ + KDO(2)-lipid IV(A) | cytosol | 2.4.99.13 | NMB0014 | -
EDTXS1: Endotoxin Synthesis (lauroyl transferase) | Dodecanoyl-ACP (n-C12:0ACP) + KDO(2)-lipid IV(A) -> ACP + KDO(2)-lipid IV(A) with laurate | cytosol | 2.3.1.241 | NMB1801 and NMB1418 and NMB0220 | -
UAGAAT: UDP-N-acetylglucosamine acyltransferase | (R)-3-Hydroxydodecanoyl-[acyl-carrier protein] + UDP-N-acetyl-D-glucosamine <-> ACP + UDP-3-O-(3-hydroxytetradecanoyl)-N-acetylglucosamine | cytosol | 2.3.1.129 | NMB0178 and NMB0220 | -
UHGADA: UDP-3-O-acetylglucosamine deacetylase | H2O + UDP-3-O-(3-hydroxytetradecanoyl)-N-acetylglucosamine -> Acetate + UDP-3-O-(3-hydroxytetradecanoyl)-D-glucosamine | cytosol | 3.5.1.108 | NMB0017 | -
U23GAAT: UDP-3-O-(3-hydroxymyristoyl)glucosamine acyltransferase | (R)-3-Hydroxytetradecanoyl-[acyl-carrier protein] + UDP-3-O-(3-hydroxytetradecanoyl)-D-glucosamine -> ACP + H+ + UDP-2,3-bis(3-hydroxytetradecanoyl)glucosamine | cytosol | 2.3.1.191 | NMB0180 | -
LPADSS: Lipid A disaccaride synthase | 2,3-Bis(3-hydroxytetradecanoyl)-beta-D-glucosaminyl 1-phosphate + UDP-2,3-bis(3-hydroxytetradecanoyl)glucosamine -> H+ + Lipid A Disaccharide + UDP C9H11N2O12P2 | cytosol | 2.4.1.182 | NMB0199 | -
TDSK: Tetraacyldisaccharide 4'kinase | ATP C10H12N5O13P3 + Lipid A Disaccharide -> ADP C10H12N5O10P2 + H+ + 2,3,2'3'-Tetrakis(beta-hydroxymyristoyl)-D-glucosaminyl-1,6-beta-D-glucosamine 1,4'-bisphosphate | cytosol | 2.7.1.130 | NMB0672 | -
USHD: UDP-sugar hydrolase | H2O + UDP-2,3-bis(3-hydroxytetradecanoyl)glucosamine -> 2 H+ + 2,3-Bis(3-hydroxytetradecanoyl)-beta-D-glucosaminyl 1-phosphate + UMP C9H11N2O9P | cytosol | 3.6.1.54 | NMB0544 | -
EDTXS2: Endotoxin Synthesis (myristoyl transferase) | KDO(2)-lipid IV(A) with laurate + Dodecanoyl-ACP (n-C12:0ACP) -> ACP + KDO(2)-lipid (A) | cytosol | 2.3.1.243 | NMB1919 and NMB0220 | -
HEPT1: Heptosyltransferase I (LPS core synthesis) | ADP-L-glycero-D-manno-heptose + KDO(2)-lipid (A) -> ADP C10H12N5O10P2 + H+ + Heptosyl-kdo2-lipidA | cytosol | 2.4 | NMB2156 | -
HEPT2: Heptosyltransferase II (LPS core synthesis) | ADP-L-glycero-D-manno-heptose + Heptosyl-kdo2-lipidA -> ADP C10H12N5O10P2 + H+ + Heptosyl-heptosyl-kdo2-lipidA | cytosol | 2 | NMB1527 | -
LIPAabcpp: Lipid A transport via ABC system (periplasm) | ATP C10H12N5O13P3 [cytosol] + H2O [cytosol] + KDO(2)-lipid (A) [cytosol] -> Phosphate [cytosol] + KDO(2)-lipid (A) [periplasm] + H+ [cytosol] + ADP C10H12N5O10P2 [cytosol] | several | - | Orphan | -
PETNT161pp: Phosphoethanolamine transferase (c-C16:1) | KDO(2)-lipid (A) + Phosphatidylethanolamine (dihexadec-9enoyl, n-C16:1) -> 1,2-Diacyl-sn-glycerol (dihexadec-9-enoyl, n-C16:1) + Phosphoethanolamine KDO(2)-lipid (A) | periplasm | - | NMB1638 | -
PETNT181pp: Phosphoethanolamine transferase (c-C16:1) | KDO(2)-lipid (A) + Phosphatidylethanolamine (dioctadec-11-enoyl, n-C18:1) -> 1,2-Diacyl-sn-glycerol (dioctadec-11-enoyl, n-C18:1) + Phosphoethanolamine KDO(2)-lipid (A) | periplasm | - | NMB1638 | -
S7PI: Sedoheptulose 7-phosphate isomerase | Sedoheptulose 7-phosphate -> D-Glycero-D-manno-heptose 7-phosphate | cytosol | 5.3.1.28 | NMB2090 | -
GMHEPK: D-glycero-D-manno-heptose 7-phosphate kinase | ATP C10H12N5O13P3 + D-Glycero-D-manno-heptose 7-phosphate -> ADP C10H12N5O10P2 + D-Glycero-D-manno-heptose 1,7-bisphosphate + H+ | cytosol | - | NMB2076 or NMB0825 | -
GMHEPPA: D-glycero-D-manno-heptose 1,7-bisphosphate phosphatase | D-Glycero-D-manno-heptose 1,7-bisphosphate + H2O -> D-Glycero-D-manno-heptose 1-phosphate + Phosphate | cytosol | - | NMB2033 | -
GMHEPAT: D-glycero-D-manno-hepose 1-phosphate adenyltransferase | ATP C10H12N5O13P3 + D-Glycero-D-manno-heptose 1-phosphate + H+ -> ADP-D-glycero-D-manno-heptose + Diphosphate | cytosol | 2.7.7.70 | NMB2076 or NMB0825 | -
AGMHE: ADP-D-glycero-D-manno-heptose epimerase | ADP-D-glycero-D-manno-heptose + 1e-07 Nicotinamide adenine dinucleotide -> ADP-L-glycero-D-manno-heptose | cytosol | 5.1.3.20 | NMB0828 | -